Curated chemical-gene interactions, Comparative Toxicogenomics Database
Organism: Rattus norvegicus

Interactions in context:
- CYP2C11 protein results in increased hydroxylation of the compound (PMID 11911841)
- CYP2C6 protein results in increased hydroxylation of the compound (PMID 11911841)
- CYP2D2 protein results in increased hydroxylation of the compound (PMID 11911841)
- CYP2D6 protein affects the metabolism of the compound (PMID 15801540)

Compound: bufuralol (MeSH C010831)
